6-methyl-2-thiouracil
Homo sapiens, Comparative Toxicogenomics Database, MeSH C000599236

6-methyl-2-thiouracil results in decreased activity of protein:
- DIO1 (PMID 30561685)
